Jade1 (MGI:MGI:1925835)
Organism: Mus musculus
Type: Gene Ontology causal activity model

Annotated activities:
- Jade1 acts causally upstream of or within negative regulation of G1/S transition of mitotic cell cycle [sequence orthology: GO_REF:0000008]
- Jade1 has transcription coactivator activity [sequence orthology: GO_REF:0000008]
Other statements:
- Jade1 (located in cytosol (part of kidney tubule cell; existence starts and ends during mitotic M phase)) [direct assay: PMID 24739512]
- Jade1 (located in nucleus (part of kidney tubule cell)) [direct assay: PMID 24739512]
- Jade1 (located in plasma membrane) [sequence orthology: GO_REF:0000008]